Text mining of the figure suggests these Homo sapiens genes: WNT1, WNT2, WNT2B, WNT3, WNT3A, WNT4, WNT6, WNT7A, WNT7B, WNT8A, WNT8B, WNT9A, WNT9B, WNT10A, WNT10B, WNT11, WNT16, WNT5A, WNT5B, KDR, RPSA, LRP1, PTPRA, MVP, DVL1, DVL2, DVL3, FZD1, FZD10, FZD2, FZD3, FZD4, FZD5, FZD6, FZD7, FZD8, FZD9, PIK3CA, PIK3CB, PIK3CD, PIK3CG, PIK3R3, PIK3R4, PIK3R5, PIK3R6, PIK3R1, PIK3R2, DACT3, EPHB2, MAPK1, MAPK3, AKT1, AKT2, AKT3, APC, PROC, AXIN1, AXIN2, GSK3A, GSK3B, HNF4A

Caption: Diagram of mechanism of DACT3 synergistically inhibiting Wnt/β-Catenin pathway
Paper: The tumor suppressor DACT3 sensitizes triple-negative breast cancer to apatinib by inhibiting the Wnt/β-catenin pathway. Jing Wu, et al. Transl Oncol. 2025 Nov;61(NA). PMC12410500, F5
Pathway figure: Tumor suppressor DACT3 sensitizes triple-negative breast cancer to apatinib by inhibiting the Wnt/Beta-catenin pathway
